Decreased, Sodium conductance 1 leads to Reduced, swimming speed
Key event relationship 586, AOP-Wiki
Upstream event: Decreased, Sodium conductance 1
Downstream event: Reduced, swimming speed

Part of:
- Sodium channel inhibition leading to reduced survival (AOP 91)
- sodium channel inhibition leading to increased predation (AOP 93)
- Ether-a-go-go (ERG) voltage-gated potassium channel inhibition leading to reduced survival (AOP 95)